SoxZY-Thiocysteine-Sulfate (cpd28184) in ModelSEED biochemistry

MetaCyc SoxZY-Thiocysteine-Sulfate

Formed in:
- H2S2O3 + 2 Cytochromes-C-Oxidized + SoxZY-Proteins <=> 2 Cytochromes-C-Reduced + SoxZY-Thiocysteine-Sulfate (rxn22260)
- 3 H2O + 6 Cytochromes-C-Oxidized + SoxZY-S-Thiocysteine <=> 6 Cytochromes-C-Reduced + SoxZY-Thiocysteine-Sulfate (rxn22264)
Consumed in:
- H2O + SoxZY-Thiocysteine-Sulfate <=> Sulfate + SoxZY-S-Thiocysteine (rxn22262)
- H2O + SoxZY-Thiocysteine-Sulfate <=> Sulfate + SoxZY-Proteins (rxn22266)